iSBO_1134: Histidine metabolism
Organism: Shigella boydii Sb227
1 reaction.

1. Urocanase (URCN), EC 4.2.1.49
   H2O + Urocanate → 4-Imidazolone-5-propanoate  (cytosol)
   Rhea 13103, 13101; KEGG R02914; MetaNetX MNXR105150 Closed in the default model.